Phosphatidylglycerophosphate dioctadec-11-enoyl (cpd15548) in ModelSEED biochemistry

formula C42H78O13P2, charge -2, mass 852.0

Synonyms: Phosphatidylglycerophosphate (dioctadec-11-enoyl, n-C18:1)

BiGG pgp181

Formed in:
- H2O [inside] + ATP [inside] + Phosphatidylglycerophosphate dioctadec-11-enoyl [inside] => ADP [inside] + Phosphate [inside] + H+ [inside] + Phosphatidylglycerophosphate dioctadec-11-enoyl [outside] (rxn09100)
- Glycerol-3-phosphate + CDP-1,2-dioctadec-11-enoylglycerol <=> CMP + Phosphatidylglycerophosphate dioctadec-11-enoyl (rxn09114, EC 2.7.8.5)
Consumed in:
- H2O + Phosphatidylglycerophosphate dioctadec-11-enoyl <=> Phosphate + H+ + Phosphatidylglycerol dioctadec-11-enoyl (rxn09107, EC 3.1.3.27)